fatty acid β-oxidation I (FAO-PWY)

Organism: Pseudomonas aeruginosa PAO1
Source: PAMDB

Proteins
probable 3-hydroxyacyl-CoA dehydrogenase (PA5188); probable 3-hydroxyacyl-CoA dehydrogenase (PA1737); 3-ketoacyl-CoA thiolase (fadA, PA3013); probable acyl-CoA thiolase (PA3925); probable acyl-CoA thiolase (PA3454); probable acyl-CoA thiolase (PA2940); probable acyl-CoA thiolase (PA2553); Beta-ketoadipyl-CoA thiolase (paaJ, PA0228); probable AMP-binding enzyme (PA4198); probable medium-chain acyl-CoA ligase probable acyl-CoA synthetase (PA3924); long-chain-fatty-acid--CoA ligase acyl coenzyme A synthetase (fadD2, PA3300); Long-chain-fatty-acid--CoA ligase (fadD, PA3299); putative very-long chain acyl-CoA synthetase putative short chain dehydrogenase involved in catabolism of citronellol (atuH, PA2893); probable acyl-CoA dehydrogenase (PA5187); probable acyl-CoA dehydrogenase (PA5020); probable acyl-CoA dehydrogenase (PA4995); probable acyl-CoA dehydrogenase (PA4994); probable acyl-CoA dehydrogenase (PA4979); probable acyl-CoA dehydrogenase (PA4435); probable acyl-CoA dehydrogenase (PA4199); probable acyl-CoA dehydrogenase (PA3972); probable acyl-CoA dehydrogenase (PA3593); Acyl-coenzyme A dehydrogenase (fadE, PA2815); probable acyl-CoA dehydrogenase (PA2552); probable acyl-CoA dehydrogenase (PA2550); probable acyl-CoA dehydrogenase (PA1631); citronellyl-CoA dehydrogenase (PA1535); probable acyl-CoA dehydrogenase (PA1284); probable acyl-CoA dehydrogenase (PA1187); probable acyl-CoA dehydrogenase (PA1022); probable acyl-CoA dehydrogenase (PA1020); probable acyl-CoA dehydrogenase (PA0879); probable acyl-CoA dehydrogenase (PA0746); probable acyl-CoA dehydrogenase (PA0508); probable acyl-CoA dehydrogenase (PA0507); probable acyl-CoA dehydrogenase (PA0506); probable enoyl-CoA hydratase/isomerase (PA3591); probable enoyl CoA-hydratase/isomerase (PA3426); Fatty acid oxidation complex subunit alpha (fadB, PA3014); probable enoyl-CoA hydratase/isomerase (PA2841); probable enoyl-CoA hydratase/isomerase (PA1821); probable enoyl-CoA hydratase/isomerase (PA1748); probable enoyl-CoA hydratase/isomerase (PA1629); probable enoyl-CoA hydratase/isomerase (PA1240); probable enoyl-CoA hydratase/isomerase (PA0745); probable enoyl-CoA hydratase/isomerase (PA4980); probable enoyl-CoA hydratase/isomerase (PA4330); probable enoyl-CoA hydratase/isomerase (PA2767); probable enoyl-CoA hydratase/isomerase (PA1021); probable enoyl-CoA hydratase/isomerase (PA0744)

Metabolites
H2O; ATP; diphosphate; AMP; acetyl-CoA; coenzyme+A; NAD+; NADH; H+